MNXR119253: beta-galactoside alpha-(2,6)-sialyltransferase

Reaction: CMP (MNXM1103302) + an N-acetyl-alpha-neuraminyl-(2->6)-beta-D-galactosyl-(1->4)-N-acetyl-beta-D-glucosaminyl-R (MNXM167020) = CMP-N-acetyl-beta-neuraminate (MNXM1103953) + a beta-D-galactosyl-(1->4)-N-acetyl-beta-D-glucosaminyl derivative (MNXM730686)
Not balanced or not checked.
Compounds:
- CMP (MNXM1103302; chebi:60377), C9H12N3O8P, charge -2, SMILES NC1=NC(=O)N([C@@H]2O[C@H](COP(=O)([O-])[O-])[C@@H](O)[C@H]2O)C=C1
- an N-acetyl-alpha-neuraminyl-(2->6)-beta-D-galactosyl-(1->4)-N-acetyl-beta-D-glucosaminyl-R (MNXM167020; metacycM:CPD-16483), C25H40N2O19*, charge -1, SMILES [*]O[C@@H]1O[C@H](CO)[C@@H](O[C@@H]2O[C@H](CO[C@@]3(C(=O)[O-])C[C@H](O)[C@@H](NC(C)=O)[C@H]([C@H](O)[C@H](O)CO)O3)[C@H](O)[C@H](O)[C@H]2O)[C@H](O)[C@H]1NC(C)=O
- CMP-N-acetyl-beta-neuraminate (MNXM1103953; chebi:57812), C20H29N4O16P, charge -2, SMILES CC(=O)N[C@H]1[C@H]([C@H](O)[C@H](O)CO)O[C@](OP(=O)([O-])OC[C@H]2O[C@@H](N3C=CC(N)=NC3=O)[C@H](O)[C@@H]2O)(C(=O)[O-])C[C@@H]1O
- a beta-D-galactosyl-(1->4)-N-acetyl-beta-D-glucosaminyl derivative (MNXM730686; chebi:133507), C14H24NO11*, charge 0, SMILES [*]O[C@@H]1O[C@H](CO)[C@@H](O[C@@H]2O[C@H](CO)[C@H](O)[C@H](O)[C@H]2O)[C@H](O)[C@H]1NC(C)=O
EC numbers: 2.4.3.1 (beta-galactoside alpha-(2,6)-sialyltransferase)

The same reaction in each source database:
- MetaCyc RXN-15271: CMP-N-acetyl-beta-neuraminate + a type 2 histo-blood group antigen precursor disaccharide => an N-acetyl-alpha-neuraminyl-(2->6)-beta-D-galactosyl-(1->4)-N-acetyl-beta-D-glucosaminyl-R + CMP + H+
